sulfur disproportionation II (aerobic)

Source: MetaCyc pathway diagram

Identifier: PWY-5302

Processes:
1. O2 + 4 H2O + 4 S0 => 4 H+ + 2 sulfite + 2 hydrogen sulfide
   catalysed by: Sor (inhibited by Fe3+, p-chloromercuribenzoate, FAD, iodoacetate, N-ethylmaleimide, Fe2+)
